Pou5f1 (POU domain, class 5, transcription factor 1)
Mus musculus, PhosphoSitePlus regulatory sites

Protein type: DNA-binding; Transcription factor
UniProt: P20263

Modified sites with a known effect (6):
- S12 phosphorylation: LASDFAFsPPPGGGD | function: protein degradation | process: cell cycle regulation | note: dispensable for self-renewal and pluripotency of mouse ES cells; | PMID 31306665
- K118 sumoylation: ADRPNAVkLEKVEPT | function: protein stabilization | process: cell differentiation, inhibited; cell growth, induced; transcription, induced | PMID 17496161
- K133 ubiquitylation: PEESQDMkALQKELE | function: protein degradation | PMID 32895487
- K137 ubiquitylation: QDMKALQkELEQFAK | domain Pou | function: protein degradation | PMID 32895487
- T343 phosphorylation: AFPSVPVtALGSPMH | function: protein stabilization; molecular association, regulation; phosphorylation | process: cell differentiation, inhibited; carcinogenesis, induced; cell motility, induced; signaling pathway regulation | protein binding: SOX2 (induced); SOX17 (disrupted) | note: ESC Pluripotency; differentiation to ectoderm; induces  AKT/GSK3? phosphorylation and Snail1 stabilization, (AKT/GSK3?/Snail1 signaling) | PMID 28988986; 31996785
- S347 phosphorylation: VPVTALGsPMHSN__ | function: protein degradation; ubiquitination | process: cell differentiation, induced; transcription, inhibited | note: improve the reprogramming efficiency of SKH-1 MEFs | PMID 29153991
